pak2a (ZFIN:ZDB-GENE-021011-2)
GO-CAM causal activity model. Organism: Danio rerio.

Annotated activities:
- pak2a acts causally upstream of or within blood vessel development [mutant phenotype: PMID 17715297]